Type: complex
Organism: Homo sapiens

Targets:
1. [this complex] is a component of 43S_pre_initiation_complex (complex). PMID 35489072

Regulator: Ternary_GTP_eIF2_tRNA_complex
Identifier: SIGNOR-C452
Members: GTP, Met-tRNA(Met), EIF2S1, EIF2S2, EIF2S3